The action of dietary polysaccharides on the insulin signaling pathway
Anti-Diabetic Effects and Mechanisms of Dietary Polysaccharides. Kumar Ganesan, et al. Molecules. 2019 Jul;24(14):2556. PMC6680889, F2

Schematic representation of the action of dietary polysaccharides on the insulin signaling pathway. Dietary polysaccharides elevate the cascade signaling of IRS/PI3K/AKT/GLUT4 and inhibit GSK3/GS, eventually stimulating the synthesis of glycogen. Akt is a main mediator to activate ERK/MAPK pathways and stimulate various physiological and biochemical mechanisms, including cell differentiation, proliferation, apoptosis, and cell endurance. IRS: insulin receptor substrate, PI3K: phosphoinositide 3-kinase, PDK1/2: Phosphoinositide-dependent protein kinase 1 and 2, AKT: serine/threonine-specific protein kinase, GSK-3: glycogen synthase kinase-3, GS: glycogen synthase, GLUT4: glucose transporter type 4, ERK: extracellular-signal-regulated kinase, MAPK: mitogen-activated protein kinase.
